# Retinoic acid receptor RXR-gamma (gene RXRG, UniProt P48443, HMDBP01923, locus 1q22-q23); also called Nuclear receptor subfamily 2 group B member 3, Retinoid X receptor gamma

Organism: Homo sapiens
Type: enzyme
Location: Nucleus
General function: Involved in sequence-specific DNA binding transcription factor activity
Specific function: Nuclear hormone receptor. Involved in the retinoic acid response pathway. Binds 9-cis retinoic acid (9C-RA)
Domains: Hormone_recep (PF00104), zf-C4 (PF00105), DUF3345 (PF11825)

## Associated metabolites
9-cis-Retinoic acid; all-trans-Retinoic acid; Adapalene (PMID 17139284, 17016423, 10651997); Bexarotene (PMID 11702369, 18765556, 17483357, 17008586, 15897247, 16495926, 14700480, 15632250, 15056048); Acitretin (PMID 17139284, 17016423, 9074840)

## Gene Ontology
Component: nucleus; intracellular membrane-bounded organelle; membrane-bounded organelle; organelle
Function: dna binding; molecular transducer activity; signal transducer activity; nucleic acid binding; sequence-specific dna binding transcription factor activity; receptor activity; sequence-specific dna binding; ligand-dependent nuclear receptor activity; steroid hormone receptor activity; ion binding; zinc ion binding; transition metal ion binding; binding; metal ion binding; cation binding
Process: regulation of transcription, dna-dependent; regulation of transcription; regulation of gene expression; regulation of macromolecule metabolic process; regulation of metabolic process; regulation of biological process; biological regulation

## References
PMID 15489334, PMID 16710414